Axl
Organism: Mus musculus
Protein name: Tyrosine-protein kinase receptor UFO

Receptors in cell-cell communication lists:
Adam10 (Disintegrin and metalloproteinase domain-containing protein 10): listed by Baccin 2020; most lists have ligand and receptor the other way round; membrane ligand; curators' verdict: incorrect